Reaction: H2O + N-Acetyl-D-muramoyl-L-alanine <-> L-Alanine + N-Acetyl-D-muramoate (SABIO-RK)
Pathways: Peptidoglycan biosynthesis
KEGG Reaction: R04112